Curated chemical-gene interactions, Comparative Toxicogenomics Database
Organism: Gallus gallus

Effects on cell and tissue processes:
- the compound promotes the reaction [Paclitaxel results in increased negative regulation of angiogenesis], in Chick Embryo, Chorioallantoic Membrane (PMID 34000264)
- the compound results in increased negative regulation of angiogenesis, in Chick Embryo, Chorioallantoic Membrane (PMID 34000264)
- Paclitaxel promotes the reaction [the compound results in increased negative regulation of angiogenesis], in Chick Embryo, Chorioallantoic Membrane (PMID 34000264)

Compound: anethole (MeSH C006578)
